Organism: Streptococcus pneumoniae (strain P1031)

Member: tRNA (guanine-N(7)-)-methyltransferase, gene trmB (SPP_0568), UniProt C1CJ34, EC 2.1.1.33
  guanosine(46) in tRNA + S-adenosyl-L-methionine = N(7)-methylguanosine(46) in tRNA + S-adenosyl-L-homocysteine [RHEA:42708]
  Evidence for the pathway: by sequence model

Pathway: N(7)-methylguanine-tRNA biosynthesis (trna modification) in Streptococcus pneumoniae (strain P1031).
